Acetylcysteine (part 21 of 23)
Homo sapiens, Comparative Toxicogenomics Database, MeSH D000111

- Acetylcysteine inhibits the reaction [5-(3,4,5-trimethoxybenzoyl)-4-methyl-2-(p-tolyl)imidazole results in increased reactive oxygen species biosynthetic process], in Caco-2 Cells (PMID 31682804)
- Acetylcysteine inhibits the reaction [5-(3,4,5-trimethoxybenzoyl)-4-methyl-2-(p-tolyl)imidazole results in increased reactive oxygen species biosynthetic process], in Colon, Cell Line, Tumor (PMID 31682804)
- Acetylcysteine inhibits the reaction [5-methylselenylmethyl-2'-deoxyuridine results in increased reactive oxygen species biosynthetic process], in HL-60 Cells (PMID 22002103)
- Acetylcysteine inhibits the reaction [5-phenylselenylmethyl-2'-deoxyuridine results in increased reactive oxygen species biosynthetic process], in HL-60 Cells (PMID 22002103)
- Acetylcysteine inhibits the reaction [acacetin results in increased reactive oxygen species biosynthetic process], in Breast, Cell Line, Tumor (PMID 36740148)
- Acetylcysteine inhibits the reaction [Acrolein results in increased reactive oxygen species biosynthetic process], in Human Umbilical Vein Endothelial Cells (PMID 30205151)
- Acetylcysteine inhibits the reaction [Aldrin results in increased reactive oxygen species biosynthetic process], in Human Umbilical Vein Endothelial Cells, Cells, Cultured (PMID 28273962)
- Acetylcysteine inhibits the reaction [alpha-hexachlorocyclohexane results in increased reactive oxygen species biosynthetic process], in Human Umbilical Vein Endothelial Cells, Cells, Cultured (PMID 28273962)
- Acetylcysteine inhibits the reaction [Ammonium Chloride results in increased reactive oxygen species biosynthetic process], in Human Umbilical Vein Endothelial Cells (PMID 27867098)
- Acetylcysteine inhibits the reaction [Arsenic Trioxide results in increased reactive oxygen species biosynthetic process], in Hep G2 Cells (PMID 25972196)
- Acetylcysteine inhibits the reaction [Arsenic Trioxide results in increased reactive oxygen species biosynthetic process], in Bone and Bones, Cell Line, Tumor (PMID 29307831)
- Acetylcysteine inhibits the reaction [Arsenic Trioxide results in increased reactive oxygen species biosynthetic process], in Brain, Tumor Cells, Cultured (PMID 29662624)
- Acetylcysteine inhibits the reaction [azilsartan results in increased reactive oxygen species biosynthetic process], in A549 Cells (PMID 29408668)
- Acetylcysteine inhibits the reaction [bardoxolone methyl results in increased reactive oxygen species biosynthetic process], in Pancreas, Cell Line, Tumor (PMID 35929395)
- Acetylcysteine inhibits the reaction [Benomyl results in increased reactive oxygen species biosynthetic process], in Bronchi, Epithelial Cells, Cell Line, Transformed (PMID 27784618)
- Acetylcysteine inhibits the reaction [bisphenol A results in increased reactive oxygen species biosynthetic process], in Hep G2 Cells (PMID 29128613)
- Acetylcysteine inhibits the reaction [Butyric Acid results in increased reactive oxygen species biosynthetic process], in Liver, Cell Line, Tumor (PMID 28600122)
- Acetylcysteine inhibits the reaction [Cadmium Chloride results in increased reactive oxygen species biosynthetic process], in A549 Cells (PMID 29179951)
- Acetylcysteine inhibits the reaction [Cadmium results in increased reactive oxygen species biosynthetic process], in Urinary Bladder, Epithelial Cells, Cell Line, Tumor (PMID 26514923)
- Acetylcysteine inhibits the reaction [Cadmium results in increased reactive oxygen species biosynthetic process], in Lung, Cell Line (PMID 27071802)
- Acetylcysteine inhibits the reaction [Camptothecin results in increased reactive oxygen species biosynthetic process], in Prostate, Cell Line, Tumor (PMID 30851366)
- Acetylcysteine inhibits the reaction [Chlorpyrifos results in increased reactive oxygen species biosynthetic process], in Retina, Cell Line (PMID 24979751)
- Acetylcysteine inhibits the reaction [chromium hexavalent ion results in increased reactive oxygen species biosynthetic process], in Kidney Tubules, Proximal, Epithelial Cells, Cell Line (PMID 30236763)
- Acetylcysteine inhibits the reaction [Cisplatin results in increased reactive oxygen species biosynthetic process], in Hep G2 Cells (PMID 30550853)
- Acetylcysteine inhibits the reaction [cobaltous chloride promotes the reaction [nickel chloride results in increased reactive oxygen species biosynthetic process]], in Lung, Cell Line (PMID 22172632)
- Acetylcysteine inhibits the reaction [cobaltous chloride results in increased reactive oxygen species biosynthetic process], in Lung, Cell Line (PMID 22172632)
- Acetylcysteine inhibits the reaction [cobalt oxide results in increased reactive oxygen species biosynthetic process], in Jurkat Cells (PMID 25639670)
- Acetylcysteine inhibits the reaction [cobalt oxide results in increased reactive oxygen species biosynthetic process], in K562 Cells (PMID 25639670)
- Acetylcysteine inhibits the reaction [cobalt oxide results in increased reactive oxygen species biosynthetic process], in Blood, Cell Line, Tumor (PMID 25639670)
- Acetylcysteine inhibits the reaction [[Copper co-treated with Disulfiram] results in increased reactive oxygen species biosynthetic process], in Brain, Cell Line, Tumor (PMID 23033007)
- Acetylcysteine inhibits the reaction [Crizotinib results in increased reactive oxygen species biosynthetic process], in Hepatocytes, Cell Line, Intracellular Space (PMID 31639374)
- Acetylcysteine inhibits the reaction [cryptotanshinone results in increased reactive oxygen species biosynthetic process], in Colon, Cell Line, Tumor (PMID 28600121)
- Acetylcysteine inhibits the reaction [cucurbitacin E results in increased reactive oxygen species biosynthetic process], in Lung, Cell Line, Tumor (PMID 27106530)
- Acetylcysteine inhibits the reaction [decabromobiphenyl ether results in increased reactive oxygen species biosynthetic process], in Embryonic Stem Cells, Cell Line (PMID 26206603)
- Acetylcysteine inhibits the reaction [diallyl trisulfide results in increased reactive oxygen species biosynthetic process], in U937 Cells (PMID 22578287)
- Acetylcysteine inhibits the reaction [diallyl trisulfide results in increased reactive oxygen species biosynthetic process], in Neuroglia, Cell Line, Tumor (PMID 28571773)
- Acetylcysteine inhibits the reaction [dibutylnitrosamine results in increased reactive oxygen species biosynthetic process], in HL-60 Cells (PMID 17929238)
- Acetylcysteine inhibits the reaction [Dichlorodiphenyl Dichloroethylene results in increased reactive oxygen species biosynthetic process], in Human Umbilical Vein Endothelial Cells, Cells, Cultured (PMID 28273962)
- Acetylcysteine inhibits the reaction [Diclofenac results in increased reactive oxygen species biosynthetic process], in Hepatocytes, Cell Line (PMID 27313093)
- Acetylcysteine inhibits the reaction [Diethylhexyl Phthalate results in increased reactive oxygen species biosynthetic process], in HEK293 Cells, Intracellular Space (PMID 31112013)
- Acetylcysteine inhibits the reaction [Docosahexaenoic Acids results in increased reactive oxygen species biosynthetic process], in U937 Cells (PMID 26163453)
- Acetylcysteine inhibits the reaction [Emodin analog results in increased reactive oxygen species biosynthetic process], in K562 Cells (PMID 26169035)
- Acetylcysteine inhibits the reaction [Endosulfan results in increased reactive oxygen species biosynthetic process], in Human Umbilical Vein Endothelial Cells, Cells, Cultured (PMID 28273962)
- Acetylcysteine inhibits the reaction [epigallocatechin gallate promotes the reaction [leptomycin B results in increased reactive oxygen species biosynthetic process]], in Lung, Cell Line, Tumor (PMID 25922640)
- Acetylcysteine inhibits the reaction [eprenetapopt promotes the reaction [[Cisplatin co-treated with Oxygen deficiency] results in increased reactive oxygen species biosynthetic process]], in Lung, Cell Line, Tumor (PMID 29690507)
- Acetylcysteine inhibits the reaction [esculetin results in increased reactive oxygen species biosynthetic process], in Stomach, Cell Line, Tumor (PMID 26388407)
- Acetylcysteine inhibits the reaction [Ethanol promotes the reaction [2-amino-1-methyl-6-phenylimidazo(4,5-b)pyridine results in increased reactive oxygen species biosynthetic process]], in MCF-7 Cells (PMID 29362861)
- Acetylcysteine inhibits the reaction [Ethanol results in increased reactive oxygen species biosynthetic process], in MCF-7 Cells (PMID 29362861)
- Acetylcysteine inhibits the reaction [Etoposide results in increased reactive oxygen species biosynthetic process], in Keratinocytes, Cell Line, Transformed (PMID 16014620)
- Acetylcysteine inhibits the reaction [ganoderic acid analog results in increased reactive oxygen species biosynthetic process], in HeLa Cells (PMID 26282491)
- Acetylcysteine inhibits the reaction [ganoderic acid T results in increased reactive oxygen species biosynthetic process], in HeLa Cells (PMID 26282491)
- Acetylcysteine inhibits the reaction [Glucose promotes the reaction [Air Pollutants results in increased reactive oxygen species biosynthetic process]], in U937 Cells (PMID 26179980)
- Acetylcysteine inhibits the reaction [Glucose promotes the reaction [Particulate Matter results in increased reactive oxygen species biosynthetic process]], in U937 Cells (PMID 26179980)
- Acetylcysteine inhibits the reaction [Glucose results in increased reactive oxygen species biosynthetic process], in Hep G2 Cells, Intracellular Space (PMID 21031461)
- Acetylcysteine inhibits the reaction [harmalol results in increased reactive oxygen species biosynthetic process], in Hep G2 Cells (PMID 27590872)
- Acetylcysteine inhibits the reaction [Hydrogen Peroxide results in increased reactive oxygen species biosynthetic process], in Brain, Cell Line, Tumor (PMID 23033007)
- Acetylcysteine inhibits the reaction [Hydrogen Peroxide results in increased reactive oxygen species biosynthetic process], in Hepatocytes, Cell Line (PMID 28300663)
- Acetylcysteine inhibits the reaction [Hydrogen Peroxide results in increased reactive oxygen species biosynthetic process], in Stomach, Cell Line, Tumor (PMID 31715134)
- Acetylcysteine inhibits the reaction [[Hydrogen Peroxide results in increased reactive oxygen species biosynthetic process] which results in increased abundance of Reactive Oxygen Species], in Retinal Pigment Epithelium, Cell Line (PMID 31157476)
- Acetylcysteine inhibits the reaction [[hydroquinone metabolite results in increased reactive oxygen species biosynthetic process] which results in increased abundance of Reactive Oxygen Species], in Liver, Epithelial Cells, Cell Line, Intracellular Space (PMID 30976846)
- Acetylcysteine inhibits the reaction [[hydroquinone results in increased reactive oxygen species biosynthetic process] which results in increased abundance of Reactive Oxygen Species], in Liver, Epithelial Cells, Cell Line, Intracellular Space (PMID 30976846)
- Acetylcysteine inhibits the reaction [icaritin results in increased reactive oxygen species biosynthetic process], in Hep G2 Cells (PMID 38431053)
- Acetylcysteine inhibits the reaction [[IGF1 protein co-treated with Estradiol] results in increased reactive oxygen species biosynthetic process], in MCF-7 Cells (PMID 17458902)
- Acetylcysteine inhibits the reaction [[juglone co-treated with Ascorbic Acid] results in increased reactive oxygen species biosynthetic process], in Thyroid Gland, Cell Line, Tumor (PMID 29992683)
- Acetylcysteine inhibits the reaction [juglone results in increased reactive oxygen species biosynthetic process], in Thyroid Gland, Cell Line, Tumor (PMID 29992683)
- Acetylcysteine inhibits the reaction [lead acetate results in increased reactive oxygen species biosynthetic process], in Cell Line, Tumor (PMID 26498409)
- Acetylcysteine inhibits the reaction [leptomycin B results in increased reactive oxygen species biosynthetic process], in Lung, Cell Line, Tumor (PMID 25922640)
- Acetylcysteine inhibits the reaction [lopinavir-ritonavir drug combination results in increased reactive oxygen species biosynthetic process], in Coronary Vessels, Endothelial Cells (PMID 20884875)
- Acetylcysteine inhibits the reaction [Malathion results in increased reactive oxygen species biosynthetic process], in Astrocytes, Cells, Cultured, Intracellular Space (PMID 30769050)
- Acetylcysteine inhibits the reaction [nickel chloride promotes the reaction [cobaltous chloride results in increased reactive oxygen species biosynthetic process]], in Lung, Cell Line (PMID 22172632)
- Acetylcysteine inhibits the reaction [nickel chloride results in increased reactive oxygen species biosynthetic process], in Bronchi, Epithelial Cells, Cell Line, Transformed (PMID 22648416)
- Acetylcysteine inhibits the reaction [nickel chloride results in increased reactive oxygen species biosynthetic process], in Lung, Cell Line (PMID 22172632)
- Acetylcysteine inhibits the reaction [N-nitrosopiperidine results in increased reactive oxygen species biosynthetic process], in HL-60 Cells (PMID 17929238)
- Acetylcysteine inhibits the reaction [olaquindox results in increased reactive oxygen species biosynthetic process], in Hep G2 Cells (PMID 25042557)
- Acetylcysteine inhibits the reaction [ON 01910 results in increased reactive oxygen species biosynthetic process], in B-Lymphocytes, Tumor Cells, Cultured (PMID 22351695)
- Acetylcysteine inhibits the reaction [[Oxygen deficiency co-treated with Cisplatin] results in increased reactive oxygen species biosynthetic process], in Lung, Cell Line, Tumor (PMID 29690507)
- Acetylcysteine inhibits the reaction [Paraquat results in increased reactive oxygen species biosynthetic process], in Bronchi, Epithelial Cells, Cell Line, Transformed (PMID 25177032)
- Acetylcysteine inhibits the reaction [Paraquat results in increased reactive oxygen species biosynthetic process], in Lung, Cell Line, Tumor (PMID 24141985)
- Acetylcysteine inhibits the reaction [Paraquat results in increased reactive oxygen species biosynthetic process], in Bronchi, Cell Line, Transformed (PMID 23649336)
- Acetylcysteine inhibits the reaction [Particulate Matter results in increased reactive oxygen species biosynthetic process], in Bronchi, Epithelial Cells (PMID 25673499)
- Acetylcysteine inhibits the reaction [Particulate Matter results in increased reactive oxygen species biosynthetic process], in Human Umbilical Vein Endothelial Cells, Cell Line (PMID 25876056)
- Acetylcysteine inhibits the reaction [Particulate Matter results in increased reactive oxygen species biosynthetic process], in A549 Cells (PMID 31449845)
- Acetylcysteine inhibits the reaction [Particulate Matter results in increased reactive oxygen species biosynthetic process], in Nose, Cell Line, Intracellular Space (PMID 29235125)
- Acetylcysteine inhibits the reaction [[Peanut Oil results in increased abundance of Particulate Matter] which results in decreased reactive oxygen species biosynthetic process], in Human Umbilical Vein Endothelial Cells, Mitochondria (PMID 30878009)
- Acetylcysteine inhibits the reaction [[Peanut Oil results in increased abundance of Particulate Matter] which results in decreased reactive oxygen species biosynthetic process], in Human Umbilical Vein Endothelial Cells, Intracellular Space (PMID 30878009)
- Acetylcysteine inhibits the reaction [Pefloxacin metabolite results in increased reactive oxygen species biosynthetic process], in HaCaT Cells (PMID 29275239)
- Acetylcysteine inhibits the reaction [perfluorooctane sulfonic acid results in increased reactive oxygen species biosynthetic process], in A549 Cells (PMID 22976841)
- Acetylcysteine inhibits the reaction [Plant Extracts results in increased reactive oxygen species biosynthetic process], in Tongue, Cell Line, Tumor, Intracellular Space (PMID 31157515)
- Acetylcysteine inhibits the reaction [Plant Extracts results in increased reactive oxygen species biosynthetic process], in Gingiva, Cell Line, Tumor, Intracellular Space (PMID 31157515)
- Acetylcysteine inhibits the reaction [plumbagin results in increased reactive oxygen species biosynthetic process], in Breast, Cell Line, Tumor (PMID 31276663)
- Acetylcysteine inhibits the reaction [propylene dichloride results in increased reactive oxygen species biosynthetic process], in Hepatocytes, Cell Line (PMID 28300663)
- Acetylcysteine inhibits the reaction [p-tert-butyl catechol results in increased reactive oxygen species biosynthetic process], in Blood Platelets (PMID 30461186)
- Acetylcysteine inhibits the reaction [Pyruvaldehyde results in increased reactive oxygen species biosynthetic process], in Hep G2 Cells (PMID 28263721)
- Acetylcysteine inhibits the reaction [Quercetin results in increased reactive oxygen species biosynthetic process], in HCT116 Cells (PMID 24535669)
- Acetylcysteine inhibits the reaction [Quercetin results in increased reactive oxygen species biosynthetic process], in Ovary, Cell Line, Tumor (PMID 24612139)
- Acetylcysteine inhibits the reaction [Quinacrine results in increased reactive oxygen species biosynthetic process], in U937 Cells (PMID 28867437)
- Acetylcysteine inhibits the reaction [[quinone results in increased reactive oxygen species biosynthetic process] which results in increased abundance of Reactive Oxygen Species], in Liver, Epithelial Cells, Cell Line, Intracellular Space (PMID 30976846)
- Acetylcysteine inhibits the reaction [Ritonavir results in increased reactive oxygen species biosynthetic process], in Coronary Vessels, Endothelial Cells (PMID 20884875)
- Acetylcysteine inhibits the reaction [salvin results in increased reactive oxygen species biosynthetic process], in Hep G2 Cells (PMID 28918123)
- Acetylcysteine inhibits the reaction [salvin results in increased reactive oxygen species biosynthetic process], in Liver, Cell Line, Tumor (PMID 28918123)
- Acetylcysteine inhibits the reaction [sepantronium results in increased reactive oxygen species biosynthetic process], in K562 Cells (PMID 31837377)
- Acetylcysteine inhibits the reaction [Silver Nitrate results in increased reactive oxygen species biosynthetic process], in Lymphocytes, Cell Line (PMID 27180073)
- Acetylcysteine inhibits the reaction [sinularin results in increased reactive oxygen species biosynthetic process], in Gingiva, Cell Line, Tumor (PMID 28548367)
- Acetylcysteine inhibits the reaction [Sodium Fluoride results in increased reactive oxygen species biosynthetic process], in Lung, Cell Line, Tumor (PMID 28012895)
- Acetylcysteine inhibits the reaction [tert-Butylhydroperoxide results in increased reactive oxygen species biosynthetic process], in Cervix Uteri, Cell Line, Tumor (PMID 25478571)
- Acetylcysteine inhibits the reaction [tert-Butylhydroperoxide results in increased reactive oxygen species biosynthetic process], in Retina, Neuroglia, Cell Line, Transformed (PMID 29111459)
- Acetylcysteine inhibits the reaction [tert-Butylhydroperoxide results in increased reactive oxygen species biosynthetic process], in Umbilical Arteries, Myocytes, Smooth Muscle (PMID 30349652)
- Acetylcysteine inhibits the reaction [TGFB1 protein results in increased reactive oxygen species biosynthetic process], in Foreskin, Fibroblasts, Cells, Cultured (PMID 30317545)
- Acetylcysteine inhibits the reaction [titanium dioxide results in increased reactive oxygen species biosynthetic process], in Molar, Periodontal Ligament, Cells, Cultured, Intracellular Space (PMID 31068539)
- Acetylcysteine inhibits the reaction [[TNF protein co-treated with Diclofenac] results in increased reactive oxygen species biosynthetic process], in Hepatocytes, Cell Line (PMID 27313093)
- Acetylcysteine inhibits the reaction [TNF protein results in increased reactive oxygen species biosynthetic process], in Hepatocytes, Cell Line, Tumor (PMID 24316229)
- Acetylcysteine inhibits the reaction [TNF protein results in increased reactive oxygen species biosynthetic process], in Fibroblasts, Cell Line, Tumor (PMID 23000518)
- Acetylcysteine inhibits the reaction [[tomentosin affects reactive oxygen species biosynthetic process] which results in increased abundance of Reactive Oxygen Species], in Bone and Bones, Cell Line, Tumor, Intracellular Space (PMID 30917517)
- Acetylcysteine inhibits the reaction [usnic acid results in increased reactive oxygen species biosynthetic process], in Stomach, Cell Line, Tumor (PMID 31715134)
- Acetylcysteine inhibits the reaction [[Vehicle Emissions results in increased abundance of Particulate Matter] which results in increased reactive oxygen species biosynthetic process], in Keratinocytes, Cell Line, Intracellular Space (PMID 31551408)
- Acetylcysteine inhibits the reaction [[Vehicle Emissions results in increased abundance of Particulate Matter] which results in increased reactive oxygen species biosynthetic process], in Foreskin, Epidermis, Keratinocytes, Cells, Cultured, Intracellular Space (PMID 31551408)
- Acetylcysteine inhibits the reaction [[Zinc Sulfate binds to azilsartan] which results in increased reactive oxygen species biosynthetic process], in A549 Cells (PMID 29408668)
- Acetylcysteine results in decreased reactive oxygen species biosynthetic process, in Lung, Cell Line, Tumor (PMID 22996356)
- 4-Nitroquinoline-1-oxide inhibits the reaction [Acetylcysteine results in increased reactive oxygen species metabolic process], in Liver, Hepatocytes, Cell Line, Tumor (PMID 32942007)
- 4-Nitroquinoline-1-oxide inhibits the reaction [[Acetylcysteine results in increased reactive oxygen species metabolic process] which results in decreased abundance of Reactive Oxygen Species], in Liver, Hepatocytes, Cell Line, Tumor (PMID 32942007)
- Acetylcysteine affects reactive oxygen species metabolic process, in K562 Cells, Intracellular Space (PMID 24709103)
- Acetylcysteine affects reactive oxygen species metabolic process, in MCF-7 Cells (PMID 35248696)
- Acetylcysteine affects reactive oxygen species metabolic process, in Breast, Cell Line, Tumor (PMID 35248696)
- Acetylcysteine affects reactive oxygen species metabolic process, in Cornea, Epithelial Cells, Cell Line (PMID 36786954)
- Acetylcysteine affects reactive oxygen species metabolic process, in Cornea, Epithelial Cells, Cell Line, Mitochondria (PMID 36786954)
- [Acetylcysteine affects reactive oxygen species metabolic process] which results in decreased abundance of Reactive Oxygen Species, in K562 Cells, Intracellular Space (PMID 24709103)
- [Acetylcysteine affects reactive oxygen species metabolic process] which results in decreased abundance of Reactive Oxygen Species, in MCF-7 Cells (PMID 35248696)
- [Acetylcysteine affects reactive oxygen species metabolic process] which results in decreased abundance of Reactive Oxygen Species, in Cornea, Epithelial Cells, Cell Line (PMID 36786954)
- [Acetylcysteine affects reactive oxygen species metabolic process] which results in decreased abundance of Superoxides, in Cornea, Epithelial Cells, Cell Line, Mitochondria (PMID 36786954)
- [Acetylcysteine affects reactive oxygen species metabolic process] which results in increased abundance of Acetylcysteine, in Breast, Cell Line, Tumor (PMID 35248696)
- Acetylcysteine affects the reaction [[[Cadmium Chloride results in increased abundance of Cadmium] which affects reactive oxygen species metabolic process] which results in increased abundance of Reactive Oxygen Species], in Caco-2 Cells, Intracellular Space (PMID 31860779)
- Acetylcysteine affects the reaction [CASC9 protein affects the reaction [[Gemcitabine affects reactive oxygen species metabolic process] which results in increased abundance of Reactive Oxygen Species]], in Pancreas, Cell Line, Tumor (PMID 35913601)
- Acetylcysteine affects the reaction [[hydroquinone affects reactive oxygen species metabolic process] which affects the abundance of Reactive Oxygen Species], in Spleen, Lymphocytes, Cell Line (PMID 37148176)
- [Acetylcysteine co-treated with 4-O-methylascochlorin] affects reactive oxygen species metabolic process, in MCF-7 Cells (PMID 35248696)
- [Acetylcysteine co-treated with 4-O-methylascochlorin] affects reactive oxygen species metabolic process, in Breast, Cell Line, Tumor (PMID 35248696)
- [[Acetylcysteine co-treated with 4-O-methylascochlorin] affects reactive oxygen species metabolic process] which results in decreased abundance of Reactive Oxygen Species, in MCF-7 Cells (PMID 35248696)
- [[Acetylcysteine co-treated with 4-O-methylascochlorin] affects reactive oxygen species metabolic process] which results in decreased abundance of Reactive Oxygen Species, in Breast, Cell Line, Tumor (PMID 35248696)
- Acetylcysteine inhibits the reaction [[1,2,5,8-tetrahydroxy anthraquinone affects reactive oxygen species metabolic process] which results in increased abundance of Reactive Oxygen Species], in Esophagus, Cell Line, Tumor, Intracellular Space (PMID 33030807)
- Acetylcysteine inhibits the reaction [[2,3,5-trichloro-6-phenyl-(1,4)benzoquinone affects reactive oxygen species metabolic process] which results in increased abundance of Reactive Oxygen Species], in Human Umbilical Vein Endothelial Cells (PMID 35349355)
- Acetylcysteine inhibits the reaction [[27-hydroxycholesterol affects reactive oxygen species metabolic process] which results in increased abundance of Reactive Oxygen Species], in Human Umbilical Vein Endothelial Cells (PMID 33131013)
- Acetylcysteine inhibits the reaction [[3,4-dimethylmethcathinone affects reactive oxygen species metabolic process] which results in increased abundance of Reactive Oxygen Species], in Neurons, Cell Line, Tumor, Intracellular Space (PMID 32382956)
- Acetylcysteine inhibits the reaction [[3-phenoxybenzoic acid affects reactive oxygen species metabolic process] which results in increased abundance of Reactive Oxygen Species], in HL-60 Cells (PMID 29945211)
- Acetylcysteine inhibits the reaction [[4-biphenylamine affects reactive oxygen species metabolic process] which results in increased abundance of Reactive Oxygen Species], in Liver, Cell Line (PMID 32433928)
- Acetylcysteine inhibits the reaction [[4-biphenylamine affects reactive oxygen species metabolic process] which results in increased abundance of Reactive Oxygen Species], in Liver, Cell Line, Tumor (PMID 32433928)
- Acetylcysteine inhibits the reaction [[4-biphenylamine affects reactive oxygen species metabolic process] which results in increased abundance of Reactive Oxygen Species], in Hep G2 Cells (PMID 32433928)
- Acetylcysteine inhibits the reaction [[4-hydroxy-2-nonenal affects reactive oxygen species metabolic process] which results in increased abundance of Reactive Oxygen Species], in HeLa Cells (PMID 35550146)
- Acetylcysteine inhibits the reaction [[8-((4-chlorophenyl)thio)cyclic-3',5'-AMP affects reactive oxygen species metabolic process] which results in increased abundance of Reactive Oxygen Species], in Blood, Cell Line, Tumor (PMID 38042493)
- Acetylcysteine inhibits the reaction [[ABBV-744 affects reactive oxygen species metabolic process] which results in increased abundance of Reactive Oxygen Species], in Stomach, Cell Line, Tumor (PMID 37769529)
- Acetylcysteine inhibits the reaction [[Acetaminophen affects reactive oxygen species metabolic process] which results in increased abundance of Reactive Oxygen Species], in Fetus, Cell Line, Transformed (PMID 33971260)
- Acetylcysteine inhibits the reaction [[Acrolein affects reactive oxygen species metabolic process] which results in increased abundance of Reactive Oxygen Species], in Cornea, Stromal Cells, Fibroblasts, Cells, Cultured, Intracellular Space (PMID 33421550)
- Acetylcysteine inhibits the reaction [[Acrolein affects reactive oxygen species metabolic process] which results in increased abundance of Reactive Oxygen Species], in Human Umbilical Vein Endothelial Cells, Intracellular Space (PMID 36055550)
- Acetylcysteine inhibits the reaction [Acrolein promotes the reaction [[Lipopolysaccharides affects reactive oxygen species metabolic process] which results in increased abundance of Reactive Oxygen Species]], in Human Umbilical Vein Endothelial Cells, Intracellular Space (PMID 36055550)
- Acetylcysteine inhibits the reaction [[AGT protein modified form results in increased reactive oxygen species metabolic process] which results in increased abundance of Reactive Oxygen Species], in Human Umbilical Vein Endothelial Cells (PMID 31957488)
- Acetylcysteine inhibits the reaction [[alpha-pyrrolidinononanophenone analog affects reactive oxygen species metabolic process] which results in increased abundance of Hydrogen Peroxide], in Neurons, Cell Line, Tumor (PMID 38040126)
- Acetylcysteine inhibits the reaction [[Aluminum Chloride results in increased reactive oxygen species metabolic process] which results in increased abundance of Reactive Oxygen Species], in Osteoblasts, Cell Line, Intracellular Space (PMID 36154299)
- Acetylcysteine inhibits the reaction [[aminomethylphosphonic acid (AMPA) affects reactive oxygen species metabolic process] which results in increased abundance of Reactive Oxygen Species], in Neurons, Cell Line, Tumor (PMID 31874349)
- Acetylcysteine inhibits the reaction [[Antimycin A affects reactive oxygen species metabolic process] which results in increased abundance of Reactive Oxygen Species], in Tongue, Cell Line, Tumor (PMID 32662599)
